Prex1 (MGI:MGI:3040696)
GO-CAM causal activity model. Organism: Mus musculus.

Annotated activities:
- Prex1 acts causally upstream of or within reactive oxygen species metabolic process (occurs in neutrophil) [genetic interaction: PMID 21179475]
- Prex1 acts causally upstream of or within positive regulation of GTPase activity (occurs in neutrophil; input Rac1; input Rac2) [genetic interaction: PMID 21178006]
- Prex1 acts causally upstream of or within G protein-coupled receptor signaling pathway (occurs in neutrophil) [genetic interaction: PMID 21178006]
- Prex1 acts causally upstream of or within neutrophil chemotaxis [genetic interaction: PMID 21179475]
- Prex1 acts causally upstream of or within positive regulation of cell adhesion [genetic interaction: PMID 21178006]
- Prex1 acts causally upstream of or within T cell differentiation [genetic interaction: PMID 21178006]
- Prex1 acts causally upstream of or within positive regulation of substrate adhesion-dependent cell spreading [genetic interaction: PMID 21178006]